2-(4-hydroxybenzyl)-malate (cpd33969) in ModelSEED biochemistry

formula C11H10O6, charge -2, mass 238.196; SMILES O=C([O-])CC(O)(Cc1ccc(O)cc1)C(=O)[O-]; InChIKey XLGKDRSWPCQYAB-NSHDSACASA-L

Synonyms: 2-(4-hydroxybenzyl)-malic acid

MetaCyc CPD-17726

Formed in:
- H2O + Acetyl-CoA + p-hydroxyphenylpyruvate => CoA + H+ + 2-(4-hydroxybenzyl)-malate (rxn46485)
Consumed in:
- 2-(4-hydroxybenzyl)-malate <=> 3-(4-hydroxybenzyl)-malate (rxn40922, EC 5.4.4.-)